# Vi polysaccharide transport system ATP-binding protein
KEGG ortholog K22923
Symbol: vexC
EC: 7.6.2.12

Pathways
- ABC transporters (map02010)

Modules
- Salmonella enterica pathogenicity signature, Vi antigen (M00857)

Functional classification
- KEGG Orthology (KO) > Brite Hierarchies > Protein families: signaling and cellular processes > Transporters
- Enzymes > 7. Translocases > 7.6  Catalysing the translocation of other compounds > 7.6.2  Linked to the hydrolysis of a nucleoside triphosphate > 7.6.2.12  ABC-type capsular-polysaccharide transporter
- Transporters > ABC transporters, prokaryotic type > ABC-2 type and other transporters > Vi polysaccharide transporter

Cross-references
- COG: COG1134
- GO: 0015436
- TC: 3.A.1.101.2

References
- Hashimoto Y et al. Complete nucleotide sequence and molecular characterization of ViaB region encoding Vi antigen in Salmonella typhi. J Bacteriol 175:4456-65 (1993) PMID:8331073
- Wetter M et al. Molecular characterization of the viaB locus encoding the biosynthetic machinery for Vi capsule formation in Salmonella Typhi. PLoS One 7:e45609 (2012) doi:10.1371/journal.pone.0045609
